# Rhaponticin
KEGG compound C10288
Also called: Rhapontin

[Properties]
Formula: C21H24O9
Exact mass: 420.1420
Mol weight: 420.41

[Classification]
Lipids > PK  Polyketides > PK13 Aromatic polyketides > PK1309 Diphenyl ethers, biphenyls, dibenzyls and stilbenes
Phytochemical compounds > Shikimate / acetate-malonate pathway derived compounds > Stilbenoids > Stilbenes

[Cross-references]
CAS: 155-58-8
PubChem: 12474
LIPIDMAPS: LMPK13090002
KNApSAcK: C00002904
NIKKAJI: J193.662J
